erucic acid
Rattus norvegicus, Comparative Toxicogenomics Database, MeSH C049811

Erucic acid results in increased expression of protein:
- Nos2, Nos3 (PMID 30142312)

Interactions in context:
- erucic acid promotes the reaction [Doxorubicin results in increased expression of NOS2 protein] (PMID 30142312)
- erucic acid promotes the reaction [Doxorubicin results in increased expression of NOS3 protein] (PMID 30142312)

Effects on cell and tissue processes:
- erucic acid results in decreased cell growth, in Brain, Neuroglia, Cell Line, Tumor (PMID 30142312)
- erucic acid results in decreased cell population proliferation, in Brain, Neuroglia, Cell Line, Tumor (PMID 30142312)
- erucic acid promotes the reaction [Doxorubicin results in increased cellular senescence], in Brain, Neuroglia, Cell Line, Tumor (PMID 30142312)
- erucic acid inhibits the reaction [Doxorubicin results in increased negative regulation of mitotic cell cycle], in Brain, Neuroglia, Cell Line, Tumor (PMID 30142312)
- erucic acid results in increased negative regulation of mitotic cell cycle, in Brain, Neuroglia, Cell Line, Tumor (PMID 30142312)
